MNXR115791: 2',3'-cyclic-nucleotide 2'-phosphodiesterase

Reaction: a nucleoside 2',3'-cyclic phosphate (MNXM726014) + H2O (WATER) = a ribonucleoside 3'-phosphate (MNXM726502)
Not balanced or not checked.
EC numbers: 3.1.4.16 (2',3'-cyclic-nucleotide 2'-phosphodiesterase)

The same reaction in each source database:
- MetaCyc CYCPHOSDIESTER-RXN: a ribonucleoside 2',3'-cyclic phosphate + H2O => a ribonucleoside 3'-phosphate + H+
- Rhea 19621: a nucleoside 2',3'-cyclic phosphate + H2O = a nucleoside 3'-phosphate + H(+)
